Tumor microenvironment involvement in colorectal cancer progression via Wnt/Beta-catenin pathway: Providing understanding of the complex mechanisms of chemoresistance
Tumor microenvironment involvement in colorectal cancer progression via Wnt/β-catenin pathway: Providing understanding of the complex mechanisms of chemoresistance. María Belén Novoa Díaz, et al. World J Gastroenterol. 2022 Jul 14;28(26):3027-3046. PMC9331520, F3

Influence of tumor microenvironment-derived factors in the activation of β-catenin pathways. Several cytokines, growth factors, and small nuclei acid molecules secreted by stromal cells induce aberrantly activation of β-catenin and its nuclear translocation in colorectal cancer (CRC) cells promoting events associated with an aggressive phenotype of the tumor cells. Il-37 represses the expression of β-catenin and its transcriptional activity. Osteopontin is statistically associated with the expression of β-catenin in CRC and is known to induce its activation in other types of cancer. More studies are necessary to confirm positive feedback between the secretion of this tumor microenvironment (TME) factor and β-catenin signaling pathways in CRC. In addition to these factors, the microbiota and the hypoxia in the TME, also participate in the modulation of β-catenin activation. This figure is original for this work. BMP: Bone morphogenic protein; CCAL: Colorectal cancer-associated lncRNA; cRNA: Circular RNA; CXCL: C-X-C motif chemokine ligand; HGF: Hepatocyte growth factor; IL: Interleukin; lncRNA: Long non-coding RNA; OPN: Osteopontin; PTHrP: Parathyroid Hormone-related Peptide; TNF-α: Tumor necrosis factor-α; Wnt: Wingless protein.

Candidate Homo sapiens genes, from OCR of the figure and alias matching: WNT2, HGF, CXCL12, CTNNB1
Candidate Mus musculus genes, from OCR of the figure and alias matching: Wnt2, Hgf, Cxcl12, Ctnnb1, Tme
